# Multiple Carboxylase Deficiency, Neonatal or Early Onset Form (SMP0000564, PW000540)

Organism: Homo sapiens
Category: Metabolite Pathway / Disease

## Description
Holocarboxylase synthetase deficiency also called Multiple Carboxylase Deficiency, Neonatal or Early Onset Form, is a rare inborn error of metabolism (IEM) and autosomal recessive disorder of either mutations in the BTD gene or the HLCS gene. The BTD gene encodes for biotinidase and the HLCS gene encodes for holocarboxylase synthetase. This disorder is classified as a multiple carboxylase deficiency, a group of disorders characterized by impaired activity of enzymes dependent on biotin. Symptoms of holocarboxylase synthetase deficiency typically appear within the first few months of life, and include difficulty feeding, breathing problems, a skin rash, hair loss, and lethargy. Treatment using biotin supplements if immediate and lifelong can be effective in preventing many complications and managing the disorder. However, if left untreated the disorder can lead to delayed development, seizures, and coma.

## Proteins
Biotin-Carboxyl Carrying Protein (ACACB, O00763); Biotinidase (BTD, P43251); Signal peptidase complex subunit 1 (SPCS1, Q9Y6A9); Biotin--protein ligase (HLCS, P50747)

## Metabolites
Adenosine triphosphate; Biocytin; Biotin; Biotinyl-5'-AMP; L-Lysine; Pyrophosphate; Water

## Reactions
1. Transport: Biocytin [Cytoplasm] => Biocytin [Extracellular Space]
2. Biocytin + Water => Biotin + L-Lysine; enzyme: Biotinidase (BTD); EC 3.5.1.12; in Extracellular Space
3. Transport: Biotin [Extracellular Space] => Biotin [Cytoplasm]
4. Biotin + Adenosine triphosphate => Biotinyl-5'-AMP + Pyrophosphate; enzyme: Biotin--protein ligase (HLCS); in Cytoplasm
5. Biotinyl-5'-AMP => Biotin-Carboxyl Carrying Protein (ACACB); enzyme: Biotin--protein ligase (HLCS); in Cytoplasm
6. Biotin-Carboxyl Carrying Protein (ACACB) => Biocytin; enzyme: Signal peptidase complex subunit 1 (SPCS1); EC 3.4.-.-; in Endoplasmic Reticulum

## Linked pathways
Lysine Degradation (SMP0000037) via L-Lysine

## References
PMID 9350481, PMID 12459313, PMID 16134170, PMID 7842009, PMID 9037601, PMID 7509806, PMID 9530634, PMID 14702039, PMID 11042152, PMID 8632014